L-valine biosynthesis in Guillardia theta (Cryptophyte) (Cryptomonas phi)

Class: Amino-acid biosynthesis

Sub-pathway: L-valine from pyruvate
Step 1 of 4: Acetolactate synthase large subunit, gene ilvB, UniProt O78518, EC 2.2.1.6
  2 pyruvate + H(+) = (2S)-2-acetolactate + CO2 [RHEA:25249]
  Cofactors: Mg(2+), thiamine diphosphate
  Location: Plastid, chloroplast
Step 1 of 4: Acetolactate synthase small subunit, gene ilvH, UniProt O78451, EC 2.2.1.6
  2 pyruvate + H(+) = (2S)-2-acetolactate + CO2 [RHEA:25249]
  Location: Plastid, chloroplast
